Category: Cystic fibrosis
Organism: Homo sapiens
Source: UniProt tissue, tissue

Members (3):
RHOH, S100A8, S100A9